Organic Nitrogen Assimilation

Organisms with evidence: Chlamydomonas reinhardtii
Source: PlantCyc 17.0

Identifier: PWY4LZ-81
Pathway class: Degradation/Utilization/Assimilation - Other
References: PMID 19409111

Summary:
Chlamydomonas preferentially uses ammonium as inorganic nitrogen for growth. When ammonium is limited, other inorganic or organic nitrogen sources can be assimilated after their transformation into ammonium, which is subsequently incorporated into carbon skeletons by the glutamine synthetase/glutamate synthase (GS/GOGAT) cycle. Urea can be readily assilmilated from the external medium. First it is transported by an active and energy-dependent transport system and then distributed. C. reinhardtii can use most extracellular amino acids as a sole nitrogen source.

Reactions in order:
1. (S)-(+)-allantoin + H2O => H+ + allantoate (EC 3.5.2.5; ALLANTOINASE-RXN)
   enzyme: allantoinase [Robinia pseudoacacia], encoded by RpALN. Note: A cDNA encoding the enzyme allantoinase (allantion amidohydrolase) was isolated screening a cDNA library of black locust (Robinia pseudacacia) seedlings. The function of the enzyme was confirmed via genetic complementation of a yeast mutant deficient in allantoin hydrolysis. The gene was highly expressed in the cambial region of the tree as well as in spring and fall, which has been discussed as indication for the involvement of this enzyme in nitrogen mobilization (Yang et al. 2004 - 14976234).
   enzyme: allantoinase [Glycine max], gene not recorded; located in endoplasmic reticulum; evidence: PMID 8290630. Note: This enzyme is heat stable.
   enzyme: allantoinase [Arabidopsis thaliana], encoded by AT4G04955
2. H2O + allantoate => (S)-ureidoglycolate + urea (EC 3.5.3.4; ALLANTOICASE-RXN)
   enzyme: allantoicase [Chlamydomonas reinhardtii], gene not recorded; evidence: PMID 10860551. Note: allantoicase from Chlamydomonas reinhardtii is the first such enzyme to be purified from a photosynthetic organism. The enzyme is a homohexamer, composed on three homodimers. It is able to accept both allantoate and S-(-)-ureidoglycolate as substrates, producing urea in both cases. Vmax with allantoate (225 U/mg) was nine times higher than with S-(-)-ureidoglycolate. In addition, allantoicase reaction with ureidoglycolate as substrate was competitively inhibited by allantoate (Ki 5 2 mM).
3. (S)-ureidoglycolate => urea + glyoxylate (EC 4.3.2.3; UREIDOGLYCOLATE-LYASE-RXN)
   enzyme: ureidoglycolate urea-lyase [Cicer arietinum], gene not recorded; evidence: PMID 15020640, 11161040. Note: As part of the allantoin degradation pathway, (S)-ureidoglycolate can be converted to glyoxylate in two routes. In one route (EC 3.5.3.19) the nitrogen is liberated as ammonia, and in the other (EC 4.3.2.3) it is liberated as urea. Both activities have been described in plants. urea generation from (S)-ureidoglycolate has been described in Glycine max, a ureide transporter, and in Cicer arietinum (chickpea), an amide transporter (this entry). ureidoglycolate urea-lyase was isolated from Cicer arietinum. Activity was detected in all the tissues analyzed, but highest levels of specific activity were found in pods, from which it has been purified 1500-fold and characterized. The enzyme, which is a homohexamer, is extremely heat stable, and has maximum activity at temperature above 70 oC.
   enzyme: ureidoglycolate lyase [Phaseolus vulgaris], gene not recorded; activated by L-asparagine (allosteric); evidence: PMID 16333637. Note: ureidoglycolate lyase was purified from developing fruits of Phaseolus vulgaris (French bean), a ureide-transporting legume. The enzyme, which is a homohexamer of 240 kDa, was purified 280-fold to homogeneity. Activity exhibited hyperbolic Michaelian kinetics with a Km value for (S)-ureidoglycolate of 3.9 mM, and dependended of manganese and asparagine. The enzyme activity was detected in all tissues analyzed, but the highest levels were found in developing fruits.
4. urea [out] => urea [in] (TRANS-RXN4LZ-7041)
   enzyme: Urea active transporter [Chlamydomonas reinhardtii], encoded by DUR3A (CHLREDRAFT_196479); located in plasma membrane (sensu Viridiplantae); evidence: PMID 17932292. Note: Na+/solute symporter. Belongs to the sodium:solute symporter (SSF) (TC 2.A.21) familyurea active transporter, isoform A MapMan: 34.14 transport.unspecified cations
   enzyme: Urea active transporter [Chlamydomonas reinhardtii], encoded by DUR3B (Cre08.g360250.t1.2); located in plasma membrane (sensu Viridiplantae). Note: Na+/solute symporter, urea active transporter, isoform B MapMan: 34.14 transport.unspecified cations ProMEX peptides
   enzyme: urea transporter [Chlamydomonas reinhardtii], gene not recorded; evidence: PMID 856784, 16660335. Note: Urea transporter
   enzyme: Urea active transporter [Chlamydomonas reinhardtii], encoded by DUR3C (CHLREDRAFT_170417); located in plasma membrane (sensu Viridiplantae). Note: The Solute:Sodium Symporter (SSS) Family, sodium ion/ureaurea active transporter MapMan: 34.14 transport.unspecified cations
5. CO2 + H2O + urea + ATP => 2 H+ + ADP + phosphate + urea-1-carboxylate (EC 6.3.4.6; UREA-CARBOXYLASE-RXN)
   no enzyme is linked to this step in the database
   follows step 3
6. urea-1-carboxylate + H2O + 3 H+ => 2 ammonium + 2 CO2 (EC 3.5.1.54; ALLOPHANATE-HYDROLASE-RXN)
   no enzyme is linked to this step in the database
7. H2O + L-arginine => ammonium + L-citrulline (EC 3.5.3.6; ARGININE-DEIMINASE-RXN)
   enzyme: arginine deiminase [Chlamydomonas reinhardtii], gene not recorded
8. L-citrulline + H2O + H+ => L-ornithine + CO2 + ammonium (EC 3.5.1.20; CITRULLINASE-RXN)
   no enzyme is linked to this step in the database
9. H+ + L-citrulline + phosphate <=> L-ornithine + carbamoyl phosphate (EC 2.1.3.3; ORNCARBAMTRANSFER-RXN)
   enzyme: ornithine carbamoyltransferase [Arabidopsis thaliana], gene not recorded; located in mitochondrion
   enzyme: ornithine carbamoyltransferase [Arabidopsis thaliana], encoded by OTC (AT1G75330); evidence: PMID 10561504. Note: The cDNA encoding for ornithine carbamoyltransferase (OTC) has been identified from a T-DNA-tagged mutant. This mutant is sensitive to ornithine which accumulates due to a partial loss of function of the mutant allele of the OTC gene. The OTC gene overlaps with another, unrelated gene (AUL1), one of the rare cases of gene convergence observed in Arabidopsis thaliana.
   follows step 7
10. L-ornithine + 2-oxoglutarate => L-glutamate + L-glutamate 5-semialdehyde (EC 2.6.1.13; ORNITHINE-GLU-AMINOTRANSFORASE-RXN)
   enzyme: ornithine δ-aminotransferase [Vigna aconitifolia], encoded by OAT; inhibited by L-valine
   enzyme: ornithine δ-aminotransferase [Pinus sylvestris], encoded by δOAT; evidence: PMID 18621980. Note: δ-OAT is an ornithine aminotransferase that catalyzes the formation of L-glutamate γ-semialdehyde (GSA). Under normal physiological conditions, GSA can be spontaneously converted to (S)-1-pyrroline-5-carboxylate. In Pinus sylvestris δ-OAT is predicted to be targeted to the mitochondria based on the existence of a putative N-terminal 35-amino acid signal peptide. The activity of this enzyme was demonstrated using a recombinant His-tagged form of the protein that lacked the first 30 amino acids. Further kinetic analysis suggested a positive cooperative behavior toward 2-oxoglutarate (n=1.5) and L-ornithine (n=2.3). This enzyme may contribute to the production of the glutamate that is required for glutamine synthesis during the early stages of seed germination.
   enzyme: ornithine-δ-aminotransferase [Arabidopsis thaliana], encoded by δ-OAT (AT5G46180); located in mitochondrion; evidence: PMID 9576796, 18419821. Note: The Arabidopsis thaliana cDNA of gene δ-OAT has been isolated based on sequence similarity with ornithine-δ-aminotransferases from yeast, mammal, plant and bacterial sequences. OAT activity has been found in extracts from Arabidopsis plants, and plants bearing a mutation in the δ-OAT gene have severely reduced levels of OAT activity. Conversely, plants over-expressing this enzyme have elevated levels of OAT activity. Transcriptional analyses of this gene indicate that it is upregulated in young tissue and in response to salt stress. The mitochondrial location of this enzyme and the phenotype of mutant plants suggests that it is not involved in proline biosynthesis, but likely plays a role in arginine catabolism.
   follows step 8
11. 2-oxoglutarate + L-glutamine + 2 reduced ferredoxin [iron-sulfur] cluster + 2 H+ => 2 L-glutamate + 2 oxidized ferredoxin [iron-sulfur] cluster (EC 1.4.7.1; GLUTAMATE-SYNTHASE-FERREDOXIN-RXN)
   enzyme: glutamate synthase [Vitis vinifera], gene not recorded (protein glutamate synthase (ferredoxin-dependent)). Note: There are two isoforms of glutamate synthase in plants, a ferredoxin-dependent form and an NADH-dependent form. The two isoforms are distributed in different tissues and at different developmental stages [PMID 12231780, 15501908]. The ferredoxin-dependent isoform is the major enzymic form in green leaves. It is essential for the re-assimilation of ammonium released from photorespiration and from primary ammonium assimilation. Most reported plant ferredoxin-dependent isoforms are monomeric.
   enzyme: glutamate synthase (ferredoxin-dependent) [Arabidopsis thaliana], encoded by AT5G04140; evidence: PMID 9596633. Note: There are two genes in Arabidopsis encoding ferredoxin-dependent glutamate synthase. GLU1 is primarily expressed in the leaves and its expression is induced by light and sucrose, whereas GLU2 is preferentially expressed in roots. Both GLU1 and GLU2 have a chloroplast targetting signal. GLU1 plays a major role in assimilating the large amount of ammonia released from photorespiration and is also involved in primary nitrogen assimilation in leaves. GLU2 may be involved in primary nitrogen assimilation in roots. The GLU1 mutant which has drastically reduced leaf Fd-GOGAT activities is not viable under photorespiration conditions. The GLU1 mutant does not respond to exogenously supplied inorganic nitrogen under normal conditions.
   follows step 12
12. ammonium + L-glutamate + ATP => H+ + L-glutamine + ADP + phosphate (EC 6.3.1.2; GLUTAMINESYN-RXN)
   enzyme: glutamine synthetase [Arabidopsis thaliana], encoded by AT1G66200, AT5G37600, AT3G17820, AT5G16570; located in cytosol; evidence: PMID 14757761. Note: Plants have two types of glutamine synthetase isoenzymes: one located in the cytosol (GS1) and the other in the chloroplast (GS2). The Arabidopsis GS1 is encoded by a small subfamily of five genes, whereas GS2 is encoded by a single gene. GS1 is the major form of glutamine synthetase detected in the root. In leaves, both GS1 and GS2 are abundant. Four genes encoding the cytosolic glutamine synthetase, GLN1;1, GLN1;2, GLN1;3 and GLN1;4 are expressed in the root but in different cell types. GLN1;1 and GLN1;4 have high substrate affinities. GLN1;2 and GLN1;3 have low substrate affinities. GLN1;1 is up-regulated under nitrogen limitation and down-regulated by ammonium excess. GLN1;4 is also up-regulated under nitrogen starvation but in less abundance than GLN1;1. On the other hand, GLN1;2 is up-regulated by ammonium. GLN1;3 is inhibited by a high concentration of glutamate.
   enzyme: glutamine synthetase [Arabidopsis thaliana], encoded by AT5G35630; evidence: PMID 15273293. Note: The enzyme is dual targeted to mitochondria and chloroplasts. Glutamine synthase (GS) activity was detected in highly purified Arabidopsis leaf mitochondria and in purified chloroplasts. The GS activity in light-adapted leaf mitochondrial was 4-fold higher than the leaf GS activity and the mitochondrial GS activity was dark-stable. Furthermore, both mitochondrial and chloroplastic GS activities were shown induced in response to CO2 limitation, a photorespiratory stress. In contrast, GS activity was absent in root mitochondria. All these support a role of the mitochondrial GS in photorespiratory ammonia re-fixation.
   enzyme: cytosolic glutamine synthetase [Solanum lycopersicum], gene not recorded. Note: A novel cytosolic glutamine synthetase was found to be induced in mesophyll tissues of PSt infested or phosphinothricin treated tomato leaves. The possible role for glutamine synthetase in nitrogen mobilization during infection was explored in this study.
   follows step 13, 10
13. L-glutamine + 2-oxoglutarate + NADH + H+ => 2 L-glutamate + NAD+ (EC 1.4.1.14; GLUTAMATE-SYNTHASE-NADH-RXN)
   enzyme: glutamate synthase (NADH-dependent) [Lupinus angustifolius], gene not recorded; inhibited by L-aspartate (competitive), oxaloacetate (competitive), NAD+ (competitive), L-glutamate (competitive), L-asparagine (competitive); evidence: PMID 21790, 12231780, 15501908, 8453303. Note: There are two isoforms of glutamate synthase in plants, the ferredoxin- and NADH-dependent glutamate synthases. The two isoforms are distributed in different tissues and at different developmental stages[PMID 12231780, 15501908]. The NADH-dependent isoform was characterized from lupin root nodules. Studies of the homologous enzyme in alfalfa indicate that the NADH-dependent isoform plays a central role in the assimilation of symbiotically fixed nitrogen into amino acids in root nodules.
14. H+ + H2O + adenine => ammonium + hypoxanthine (EC 3.5.4.2; ADENINE-DEAMINASE-RXN)
   no enzyme is linked to this step in the database
15. hypoxanthine + NAD+ + H2O => xanthine + NADH + H+ (EC 1.17.1.4; RXN-7682)
   enzyme: hypoxanthine dehydrogenase [Arabidopsis thaliana], encoded by AT4G34890; inhibited by p-hydroxymercuribenzoate, allopurinol, potassium cyanide. Note: Arabidopsis has two xanthine dehydrogenase genes, AtXDH1 and AtXDH2 that are tandemly duplicated and highly homologous. Both genes are ubiquitously expressed, with AtXDH1 showing altered transcript level in response to aging, senescence, salt and cold stress, and ABA treatment. Both proteins contain a N-terminal domain for binding of two iron-sulfur clusters of the [2Fe-2S] type, followed by a FAD/NAD binding domain, and a C-terminal Moco binding domain. Heterologous expression and characterization of AtXDH1 indicated it is a strict dehydrogenase, not an oxidase. NAD+ but not molecular oxygen acted as the electron acceptor. The enzyme efficiently catalyzes the oxidation of both hypoxanthine and xanthine.
   enzyme: xanthine dehydrogenase [Arabidopsis thaliana], encoded by AT4G34890. Note: Arabidopsis has two xanthine dehydrogenase genes, AtXDH1 (At4G34890) and AtXDH2 (At4G34900) that are tandemly duplicated and highly homologous. Both genes are ubiquitously expressed, with AtXDH1 showing altered transcript level in response to aging, senescence, salt and cold stress, and ABA treatment. Both proteins contain a N-terminal domain for binding of two iron-sulfur clusters of the [2Fe-2S] type, followed by a FAD/NAD binding domain, and a C-terminal Moco binding domain. Heterologous expression and characterization of AtXDH1 indicated it is a strict dehydrogenase, not an oxidase. NAD+ but not molecular oxygen acted as the electron acceptor. The enzyme efficiently catalyzes the oxidation of both hypoxanthine and xanthine.
16. H+ + H2O + guanine => xanthine + ammonium (EC 3.5.4.3; GUANINE-DEAMINASE-RXN)
   enzyme: guanine deaminase [Camellia sinensis], gene not recorded; inhibited by Zn2+. Note: Guanosine deaminase and guanine deaminase were partially purified from tea leaves. The activity of guanosine deaminase is about 28 times higher than that of guanine deaminase, and that the Km of guanosine deaminase for guanosine is lower than that of guanine deaminase for guanine. These indicate that the conversion of guanosine to xanthosine proceeds faster than the conversion of guanine to xanthine.
17. xanthine + NAD+ + H2O <=> urate + NADH + H+ (EC 1.17.1.4; RXN0-901)
   enzyme: xanthine dehydrogenase [Glycine max], gene not recorded; evidence: PMID 6960807
   enzyme: xanthine dehydrogenase [Arabidopsis thaliana], encoded by AT4G34890; inhibited by allopurinol, potassium cyanide, p-hydroxymercuribenzoate. Note: Arabidopsis has two xanthine dehydrogenase genes, AtXDH1 and AtXDH2 that are tandemly duplicated and highly homologous. Both genes are ubiquitously expressed, with AtXDH1 showing altered transcript level in response to aging, senescence, salt and cold stress, and ABA treatment. Both proteins contain a N-terminal domain for binding of two iron-sulfur clusters of the [2Fe-2S] type, followed by a FAD/NAD binding domain, and a C-terminal Moco binding domain. Heterologous expression and characterization of AtXDH1 indicated it is a strict dehydrogenase, not an oxidase. NAD+ but not molecular oxygen acted as the electron acceptor. The enzyme efficiently catalyzes the oxidation of both hypoxanthine and xanthine.
   enzyme: xanthine dehydrogenase [Arabidopsis thaliana], encoded by AT4G34890. Note: Arabidopsis has two xanthine dehydrogenase genes, AtXDH1 (At4G34890) and AtXDH2 (At4G34900) that are tandemly duplicated and highly homologous. Both genes are ubiquitously expressed, with AtXDH1 showing altered transcript level in response to aging, senescence, salt and cold stress, and ABA treatment. Both proteins contain a N-terminal domain for binding of two iron-sulfur clusters of the [2Fe-2S] type, followed by a FAD/NAD binding domain, and a C-terminal Moco binding domain. Heterologous expression and characterization of AtXDH1 indicated it is a strict dehydrogenase, not an oxidase. NAD+ but not molecular oxygen acted as the electron acceptor. The enzyme efficiently catalyzes the oxidation of both hypoxanthine and xanthine.
   follows step 15
18. 2 H2O + 2 dioxygen + 2 urate + 2 H2O => allantoin + CO2 + hydrogen peroxide (EC 1.7.3.3; RXN-7610)
   enzyme: urate oxidase [Chlamydomonas reinhardtii], encoded by urate oxidase; evidence: PMID 1998721. Note: The chlamydomonas urate oxidase has been purified. It is a homo-tetramer, and contains copper. Interestingly, copper at high concentration (10 mM) was shown inhibitory to the enzyme activity.
19. ammonia + ammonia => ammonia + ammonia (TRANS-RXN4LZ-7; transport across a membrane, sides not stored in this copy)
   no enzyme is linked to this step in the database
20. dioxygen + H2O + a proteinogenic amino acid => ammonium + hydrogen peroxide + a 2-oxo carboxylate (EC 1.4.3.2; L-AMINO-ACID-OXIDASE-RXN)
   enzyme: L-amino acid oxidase [Chlamydomonas reinhardtii], encoded by LAO1; evidence: PMID 8344302. Note: The L-amino acid oxidase in Chlamydomonas reinhardtii is encoded by LAO1, also referred to as the M(alpha) protein. It can exist as an oligomer, as well as a high molecular weight complex (M protein 1200 -1300 kDa) when bound with the M(beta) protein. The M(beta) protein is not required for the oxidase activity. The L-amino acid oxidase is glycosylated and located in the periplasm which suggests its involvement in scavenging ammonia from extra cellular amino acids. The protein is gamete-specific and is induced by nitrogen starvation.

Genes (18): RpALN, AT4G04955, DUR3A, DUR3B, DUR3C, OTC, OAT, δOAT, δ-OAT, AT5G04140, AT1G66200, AT5G37600, AT5G35630, AT3G17820, AT5G16570, AT4G34890, urate oxidase, LAO1
